L-leucine degradation in Mus musculus (Mouse)

Class: Amino-acid degradation

Sub-pathway: (S)-3-hydroxy-3-methylglutaryl-CoA from 3-isovaleryl-CoA
Step 1 of 3: Isovaleryl-CoA dehydrogenase, mitochondrial, gene Ivd, UniProt Q9JHI5, EC 1.3.8.4, 1.3.8.1
  3-methylbutanoyl-CoA + oxidized [electron-transfer flavoprotein] + H(+) => 3-methylbut-2-enoyl-CoA + reduced [electron-transfer flavoprotein] [RHEA:12276]
  a short-chain 2,3-saturated fatty acyl-CoA + oxidized [electron-transfer flavoprotein] + H(+) => a short-chain (2E)-enoyl-CoA + reduced [electron-transfer flavoprotein] [RHEA:47196]
  butanoyl-CoA + oxidized [electron-transfer flavoprotein] + H(+) => (2E)-butenoyl-CoA + reduced [electron-transfer flavoprotein] [RHEA:24004]
  pentanoyl-CoA + oxidized [electron-transfer flavoprotein] + H(+) => (2E)-pentenoyl-CoA + reduced [electron-transfer flavoprotein] [RHEA:43456]
  hexanoyl-CoA + oxidized [electron-transfer flavoprotein] + H(+) => (2E)-hexenoyl-CoA + reduced [electron-transfer flavoprotein] [RHEA:43464]
  Cofactors: FAD
  Location: Mitochondrion matrix
  Function: A mitochondrial matrix enzyme that catalyzes the third step in leucine catabolism, where isovaleryl-CoA (3-methylbutanoyl-CoA) is metabolized to 3-methylbut-2-enoyl-CoA. To a lesser extent, it also participates in the first step in fatty acid beta-oxidation, in which it catalyzes the proR-proR stereospecific alpha,beta-dehydrogenation of other saturated short-chain acyl-CoA thioesters such as pentanoyl-CoA, hexanoyl-CoA and butanoyl-CoA, using the electron transfer flavoprotein (ETF) as their physiologic electron acceptor.
Step 2 of 3: Methylcrotonoyl-CoA carboxylase subunit alpha, mitochondrial, gene Mccc1, UniProt Q99MR8, EC 6.4.1.4
  3-methylbut-2-enoyl-CoA + hydrogencarbonate + ATP = 3-methyl-(2E)-glutaconyl-CoA + ADP + phosphate + H(+) [RHEA:13589]
  Cofactors: biotin
  Location: Mitochondrion matrix
Step 2 of 3: Methylcrotonoyl-CoA carboxylase beta chain, mitochondrial, gene Mccc2, UniProt Q3ULD5, EC 6.4.1.4
  3-methylbut-2-enoyl-CoA + hydrogencarbonate + ATP = 3-methyl-(2E)-glutaconyl-CoA + ADP + phosphate + H(+) [RHEA:13589]
  Location: Mitochondrion matrix
  Function: Carboxyltransferase subunit of the 3-methylcrotonyl-CoA carboxylase, an enzyme that catalyzes the conversion of 3-methylcrotonyl-CoA to 3-methylglutaconyl-CoA, a critical step for leucine and isovaleric acid catabolism.
Step 3 of 3: Methylglutaconyl-CoA hydratase, mitochondrial, gene Auh, UniProt Q9JLZ3, EC 4.2.1.18, 4.2.1.56
  3-methyl-(2E)-glutaconyl-CoA + H2O => (3S)-3-hydroxy-3-methylglutaryl-CoA [RHEA:21536]
  itaconyl-CoA + H2O => (3S)-citramalyl-CoA [RHEA:13785]
  3-methylbut-2-enoyl-CoA + H2O => 3-hydroxyisovaleryl-CoA [RHEA:31079]
  (2E)-glutaconyl-CoA + H2O => (S)-3-hydroxyglutaryl-CoA [RHEA:68456]
  Location: Mitochondrion
  Evidence for the pathway: by similarity
